MNXR173571: N-Acetyl-4-O-acetylneuraminate 4-O-acetylhydrolase

Reaction: N-acetyl-alpha-neuraminate (MNXM1106048) + H(+) (MNXM1) + acetate (MNXM26) = N-acetyl-4-O-acetylneuraminate (MNXM1368899) + H2O (WATER)
Mass and charge balanced.
Compounds:
- N-acetyl-alpha-neuraminate (MNXM1106048; chebi:58770), C11H18NO9, charge -1, SMILES CC(=O)N[C@H]1[C@H]([C@H](O)[C@H](O)CO)O[C@@](O)(C(=O)[O-])C[C@@H]1O
- H(+) (MNXM1; mnx:PROTON), H, charge 1, SMILES [H+]
- acetate (MNXM26; chebi:30089), C2H3O2, charge -1, SMILES CC(=O)[O-]
- N-acetyl-4-O-acetylneuraminate (MNXM1368899; chebi:29006), C13H20NO10, charge -1, SMILES CC(=O)N[C@H]1[C@H]([C@H](O)[C@H](O)CO)OC(O)(C(=O)[O-])C[C@@H]1OC(C)=O
- H2O (WATER; mnx:WATER), H2O, charge 0, SMILES [H]O[H]
EC numbers: 3.1.1.53 (sialate O-acetylesterase)

The same reaction in each source database:
- ModelSEED rxn15759 (N-Acetyl-4-O-acetylneuraminate 4-O-acetylhydrolase; R08600): H2O + N-Acetyl-4-O-acetylneuraminate = Acetate + H+ + N-Acetyl-alpha-neuraminate
